SspP, Cytochrome P450 (MITE MITE0000529; uniprot UPI0029217F1E, genpept WMW29964.1)

Cofactors: Heme, Fe
Two C-N and one ether cross-link on the core peptide WYWY

Reaction 1: biaryl bond formation. SspP catalyzes dual C–N cross-links alongside an aryl ether linkage within the core WYWY motif
  CCC(C)C(NC(=O)C(CCCNC(=N)N)NC(=O)C(CCCNC(=N)N)NC(=O)C(N)CCSC)C(=O)NC(CC(C)C)C(=O)NC(CO)C(=O)NC(CO)C(=O)NC(CCCCN)C(=O)NC(CC(N)=O)C(=O)NC(CCCNC(=N)N)C(=O)N1CCCC1C(=O)NC(C)C(=O)NC(CCCNC(=N)N)C(=O)NC(CCCCN)C(=O)NC(Cc1c[nH]c2ccccc12)C(=O)NC(Cc1ccc(O)cc1)C(=O)NC(Cc1c[nH]c2ccccc12)C(=O)NC(Cc1ccc(O)cc1)C(=O)O => CCC(C)C(NC(=O)C(CCCNC(=N)N)NC(=O)C(CCCNC(=N)N)NC(=O)C(N)CCSC)C(=O)NC(CC(C)C)C(=O)NC(CO)C(=O)NC(CO)C(=O)NC(CCCCN)C(=O)NC(CC(N)=O)C(=O)NC(CCCNC(=N)N)C(=O)N1CCCC1C(=O)NC(C)C(=O)NC(CCCNC(=N)N)C(=O)NC(CCCCN)C(=O)N1C2CC3(c4ccccc4NC13)n1cc(c3ccccc31)CC1NC(=O)C(Cc3ccc(O)c(c3)Oc3ccc(cc3)CC(C(=O)O)NC1=O)NC2=O (SspP installs two C–N linkages (Trp1-C to backbone-N; Trp1-C to Trp3-N) and one aryl ether linkage (Tyr2-C to Tyr4-O) on the core motif WYWY of precursor peptide SspA. The cross-linked mature product Spectabin, retains N-terminal Lysine residue which undergoes spontaneous cyclization, incorporating a methylene carbon to bridge its amine group to the indole-N of Trp1. SspA: MRRILSSKNRPARKWYWY) [intermediate]
  reaction SMARTS: [#6:1]-[#6:2]-[#6:3](-[#6:5](-[#6:37](-[#7:39]-[#6:40](-[#6:45](-[#7:47]-[#6:48](-[#6:51](-[#7:53]-[#6:54](-[#6:57](-[#7:59]-[#6:60](-[#6:66](-[#7:68]-[#6:69](-[#6:74](-[#7:76]-[#6:77](-[#6:85](-[#7:87]1-[#6:91](-[#6:92](-[#7:94]-[#6:95](-[#6:97](-[#7:99]-[#6:100](-[#6:108](-[#7:110]-[#6:111](-[#6:117](-[#7:119]-[#6:120](-[#6:131](-[#7:133]-[#6:134](-[#6:143](-[#7:145]-[#6:146](-[#6:157](-[#7:159]-[#6:160](-[#6:169](-[#8:171])=[#8:170])-[#6:161]-[#6:162]2:[#6:168]:[#6:167]:[#6:165](-[#8:166]):[#6:164]:[#6:163]:2)=[#8:158])-[#6:147]-[#6:148]2:[#6:156]3:[#6:151](:[#6:152]:[#6:153]:[#6:154]:[#6:155]:3):[#7:150]:[#6:149]:2)=[#8:144])-[#6:135]-[#6:136]2:[#6:142]:[#6:141]:[#6:139](-[#8:140]):[#6:138]:[#6:137]:2)=[#8:132])-[#6:121]-[#6:122]2:[#6:130]3:[#6:125](:[#6:126]:[#6:127]:[#6:128]:[#6:129]:3):[#7:124]:[#6:123]:2)=[#8:118])-[#6:112]-[#6:113]-[#6:114]-[#6:115]-[#7:116])=[#8:109])-[#6:101]-[#6:102]-[#6:103]-[#7:104]-[#6:105](-[#7:107])=[#7:106])=[#8:98])-[#6:96])=[#8:93])-[#6:90]-[#6:89]-[#6:88]-1)=[#8:86])-[#6:78]-[#6:79]-[#6:80]-[#7:81]-[#6:82](-[#7:84])=[#7:83])=[#8:75])-[#6:70]-[#6:71](=[#8:73])-[#7:72])=[#8:67])-[#6:61]-[#6:62]-[#6:63]-[#6:64]-[#7:65])=[#8:58])-[#6:55]-[#8:56])=[#8:52])-[#6:49]-[#8:50])=[#8:46])-[#6:41]-[#6:42](-[#6:44])-[#6:43])=[#8:38])-[#7:6]-[#6:7](-[#6:9](-[#7:17]-[#6:18](-[#6:20](-[#7:28]-[#6:29](-[#6:31](-[#6:33]-[#6:34]-[#16:35]-[#6:36])-[#7:32])=[#8:30])-[#6:21]-[#6:22]-[#6:23]-[#7:24]-[#6:25](-[#7:27])=[#7:26])=[#8:19])-[#6:10]-[#6:11]-[#6:12]-[#7:13]-[#6:14](-[#7:16])=[#7:15])=[#8:8])-[#6:4]>>[#6:1]-[#6:2]-[#6:3](-[#6:5](-[#6:37](-[#7:39]-[#6:40](-[#6:45](-[#7:47]-[#6:48](-[#6:51](-[#7:53]-[#6:54](-[#6:57](-[#7:59]-[#6:60](-[#6:66](-[#7:68]-[#6:69](-[#6:74](-[#7:76]-[#6:77](-[#6:85](-[#7:87]1-[#6:91](-[#6:92](-[#7:94]-[#6:95](-[#6:97](-[#7:99]-[#6:100](-[#6:108](-[#7:110]-[#6:111](-[#6:117](-[#7:119]2-[#6:123]3-[#7:124]-[#6:125]4:[#6:130](-[#6:122]5-3-[#7:150]3:[#6:151]6:[#6:156](:[#6:148](:[#6:149]:3)-[#6:147]-[#6:146]3-[#6:157](-[#7:159]-[#6:160](-[#6:169](-[#8:171])=[#8:170])-[#6:161]-[#6:162]7:[#6:163]:[#6:164]:[#6:165](-[#8:166]-[#6:141]8:[#6:142]:[#6:136](:[#6:137]:[#6:138]:[#6:139]:8-[#8:140])-[#6:135]-[#6:134](-[#6:143](-[#7:145]-3)=[#8:144])-[#7:133]-[#6:131](=[#8:132])-[#6:120]-2-[#6:121]-5):[#6:167]:[#6:168]:7)=[#8:158]):[#6:155]:[#6:154]:[#6:153]:[#6:152]:6):[#6:129]:[#6:128]:[#6:127]:[#6:126]:4)=[#8:118])-[#6:112]-[#6:113]-[#6:114]-[#6:115]-[#7:116])=[#8:109])-[#6:101]-[#6:102]-[#6:103]-[#7:104]-[#6:105](-[#7:107])=[#7:106])=[#8:98])-[#6:96])=[#8:93])-[#6:90]-[#6:89]-[#6:88]-1)=[#8:86])-[#6:78]-[#6:79]-[#6:80]-[#7:81]-[#6:82](-[#7:84])=[#7:83])=[#8:75])-[#6:70]-[#6:71](=[#8:73])-[#7:72])=[#8:67])-[#6:61]-[#6:62]-[#6:63]-[#6:64]-[#7:65])=[#8:58])-[#6:55]-[#8:56])=[#8:52])-[#6:49]-[#8:50])=[#8:46])-[#6:41]-[#6:42](-[#6:43])-[#6:44])=[#8:38])-[#7:6]-[#6:7](-[#6:9](-[#7:17]-[#6:18](-[#6:20](-[#7:28]-[#6:29](-[#6:31](-[#6:33]-[#6:34]-[#16:35]-[#6:36])-[#7:32])=[#8:30])-[#6:21]-[#6:22]-[#6:23]-[#7:24]-[#6:25](-[#7:27])=[#7:26])=[#8:19])-[#6:10]-[#6:11]-[#6:12]-[#7:13]-[#6:14](-[#7:16])=[#7:15])=[#8:8])-[#6:4]
  evidence: Heterologous expression; doi:10.1021/jacs.3c07416

References: doi:10.1021/jacs.3c07416